Reaction: 3 S-methyl-5'-thioadenosine (MNXM1101977) + 3 H(+) (MNXM1) + nicotianamine (MNXM732378) = 3 S-adenosyl-L-methionine (MNXM1363767)
Mass and charge balanced.
Compounds:
- S-methyl-5'-thioadenosine (MNXM1101977; chebi:17509), C11H15N5O3S, charge 0, SMILES CSC[C@H]1O[C@@H](N2C=NC3=C2N=CN=C3N)[C@H](O)[C@@H]1O
- H(+) (MNXM1; mnx:PROTON), H, charge 1, SMILES [H+]
- nicotianamine (MNXM732378; chebi:58249), C12H21N3O6, charge 0, SMILES [NH3+][C@@H](CC[NH2+][C@@H](CC[NH+]1CC[C@H]1C(=O)[O-])C(=O)[O-])C(=O)[O-]
- S-adenosyl-L-methionine (MNXM1363767; chebi:59789), C15H23N6O5S, charge 1, SMILES C[S+](CC[C@H]([NH3+])C(=O)[O-])C[C@H]1O[C@@H](N2C=NC3=C2N=CN=C3N)[C@H](O)[C@@H]1O

The same reaction in each source database:
- KEGG: 3 S-Adenosyl-L-methionine <=> 3 5'-Methylthioadenosine + Nicotianamine
- MetaCyc: 3 S-adenosyl-L-methionine => 3 H+ + L-nicotianamine + 3 S-methyl-5'-thioadenosine
- Rhea: 3 S-adenosyl-L-methionine = nicotianamine + 3 S-methyl-5'-thioadenosine + 3 H(+)
- ModelSEED: 3 S-Adenosyl-L-methionine = 4 H+ + 3 5-Methylthioadenosine + Nicotianamine

Names: S-adenosyl-L-methionine:S-adenosyl-L-methionine 3-amino-3-carboxypropyltransferase; 3-amino-3-carboxypropyltransferase; R00075; S-adenosyl-L-methionine:S-adenosyl-L-methionine; S-adenosyl-L-methionine:S-adenosyl-L-methionine:S-adenosyl-L-methionine 3-amino-3-carboxypropyltransferase; S-adenosyl-L-methionine:S-adenosyl-L-methionine:S-adenosyl-Lmethionine 3-amino-3-carboxypropyltransferase; nicotianamine synthase; 2.5.1.43-RXN.w
EC numbers: 2.5.1.43 (nicotianamine synthase)
Source identifiers: KEGG R00075, MetaCyc 2.5.1.43-RXN, Rhea 16481, ModelSEED rxn00055, ModelSEED rxn37935
MetaNetX MNXR106376
